Menaquinone biosynthesis in Shewanella oneidensis (strain ATCC 700550 / JCM 31522 / CIP 106686 / LMG 19005 / NCIMB 14063 / MR-1)

Class: Quinol/quinone metabolism

Member: 2-succinyl-5-enolpyruvyl-6-hydroxy-3-cyclohexene-1-carboxylate synthase, gene menD (SO_4573), UniProt Q8E8T4, EC 2.2.1.9
  isochorismate + 2-oxoglutarate + H(+) = 5-enolpyruvoyl-6-hydroxy-2-succinyl-cyclohex-3-ene-1-carboxylate + CO2 [RHEA:25593]
  Cofactors: Mg(2+), Mn(2+), thiamine diphosphate
  Evidence for the pathway: by sequence model

Sub-pathway: menaquinol from 1,4-dihydroxy-2-naphthoate
Step 2 of 2: Ubiquinone/menaquinone biosynthesis C-methyltransferase UbiE, gene ubiE (SO_4199), UniProt Q8E9R7, EC 2.1.1.163, 2.1.1.201
  a 2-demethylmenaquinol + S-adenosyl-L-methionine = a menaquinol + S-adenosyl-L-homocysteine + H(+) [RHEA:42640]
  a 2-methoxy-6-(all-trans-polyprenyl)benzene-1,4-diol + S-adenosyl-L-methionine = a 5-methoxy-2-methyl-3-(all-trans-polyprenyl)benzene-1,4-diol + S-adenosyl-L-homocysteine + H(+) [RHEA:28286]
  Function: Methyltransferase required for the conversion of demethylmenaquinol (DMKH2) to menaquinol (MKH2) and the conversion of 2-polyprenyl-6-methoxy-1,4-benzoquinol (DDMQH2) to 2-polyprenyl-3-methyl-6-methoxy-1,4-benzoquinol (DMQH2).
  Evidence for the pathway: by sequence model
